Organism: Homo sapiens

Regulation collected from pathway and interaction resources:
1. AR (Androgen receptor) regulates transcription of [this gene product] [HTRIdb; PMID 20610535]
2. Small molecules without a cited paper, each acts on [this gene product]: 9829523 [CancerDrugsDB]

Intercellular roles and location: intracellular, receptor

Target: STK32B
Identifier: Q9NY57
Protein name: Serine/threonine-protein kinase 32B